# Zur regulon

Organism: Pseudomonas aeruginosa PAO1
Source: RegPrecise 3
Regulator type: Transcription factor
Regulation mode: repressor
Size: 17 genes in 10 operons
Method: comparative genomics reconstruction; positions are relative to the first gene's start codon

Regulated operons:
- zur-znuC-znuB. Site: AGCGGGTAATATAATAACGTCTC at -44 (score 3.8). Genes: zur (PA5499): Zinc uptake regulation protein ZUR; znuC (PA5500): Zinc ABC transporter, ATP-binding protein ZnuC; znuB (PA5501): Zinc ABC transporter, inner membrane permease protein ZnuB.
- omr. Site: AAAAAGAAATAATATAACATCCC at -121 (score 5). Genes: omr (PA0781): Zinc-regulated outer membrane receptor.
- rpmE2-rpmJ. Site: AATATGTAACTATATAACATTAT at -38 (score 5.5). Genes: rpmE2 (PA3601): LSU ribosomal protein L31p; rpmJ (PA3600): LSU ribosomal protein L36p.
- dksA2-yciC-PF08856. Site: TAATTGTTATAGTATAACGTTTT at -43 (score 5.5). Genes: dksA2 (PA5536): C4-type zinc finger protein, DksA/TraR family; yciC (PA5535): Putative metal chaperone, GTPase of COG0523 family; PF08856 (PA5534): hypothetical protein.
- PA4838. Site: GAAATGATATACTATAACGCTAC at -122 (score 5.1). Genes: PA4838: membrane protein-like protein.
- PA5537. Site: AAAACGTTATACTATAACAATTA at -92 (score 5.2). Genes: PA5537: hypothetical protein.
- folE2-can-pyrC2. Site: AATACGTTATATTATAACATTCA at -63 (score 5.5). Genes: folE2 (PA5539): GTP cyclohydrolase I (EC 3.5.4.16) type 2; can (PA5540): Carbonic anhydrase (EC 4.2.1.1); pyrC2 (PA5541): Dihydroorotase (EC 3.5.2.3).
- amiA. Site: TGAATGTTATAATATAACGTATT at -59 (score 5.6). Genes: amiA (PA5538): N-acetylmuramoyl-L-alanine amidase (EC 3.5.1.28).
- zbp. Site: AATTCGTTATAACGTAACAAACT at -51 (score 5.7). Genes: zbp (PA4063): Predicted zinc-binding protein.
- znuA. Site: GAGACGTTATTATATTACCCGCT at -48 (score 4.6). Genes: znuA (PA5498): Zinc ABC transporter, periplasmic-binding protein ZnuA.

Biological process: Zinc homeostasis
Effector: Zinc ion, (Zn2+)
Regulator family: FUR
Regulator locus tag: PA5499
Regulog: Zur - Pseudomonadaceae
